MNXR203468: reaction in the MetaNetX namespace

Reaction: UDP + mogroside VI + H(+) = UDP-alpha-D-glucose + mogroside V
Mass and charge balanced.
Compounds:
- UDP (MNXM1102128; chebi:58223), C9H11N2O12P2, charge -3, SMILES O=C1C=CN([C@@H]2O[C@H](COP(=O)([O-])OP(=O)([O-])[O-])[C@@H](O)[C@H]2O)C(=O)N1
- mogroside VI (MNXM1411953; chebi:232052), C66H112O34, charge 0, SMILES C[C@H](CC[C@@H](O[C@@H]1O[C@H](CO[C@@H]2O[C@H](CO)[C@@H](O)[C@H](O)[C@H]2O)[C@@H](O)[C@H](O)[C@H]1O[C@@H]1O[C@H](CO)[C@@H](O)[C@H](O)[C@H]1O)C(C)(C)O)[C@H]1CC[C@@]2(C)[C@@H]3CC=C4[C@@H](CC[C@H](O[C@@H]5O[C@H](CO[C@@H]6O[C@H](CO)[C@@H](O)[C@H](O)[C@H]6O)[C@@H](O)[C@H](O)[C@H]5O[C@@H]5O[C@H](CO)[C@@H](O)[C@H](O)[C@H]5O)C4(C)C)[C@]3(C)[C@H](O)C[C@]12C
- H(+) (MNXM1; mnx:PROTON), H, charge 1, SMILES [H+]
- UDP-alpha-D-glucose (MNXM1364019; chebi:58885), C15H22N2O17P2, charge -2, SMILES O=C1C=CN([C@@H]2O[C@H](COP(=O)([O-])OP(=O)([O-])O[C@H]3O[C@H](CO)[C@@H](O)[C@H](O)[C@H]3O)[C@@H](O)[C@H]2O)C(=O)N1
- mogroside V (MNXM1410710; chebi:229959), C60H102O29, charge 0, SMILES C[C@H](CC[C@@H](O[C@@H]1O[C@H](CO[C@@H]2O[C@H](CO)[C@@H](O)[C@H](O)[C@H]2O)[C@@H](O)[C@H](O)[C@H]1O[C@@H]1O[C@H](CO)[C@@H](O)[C@H](O)[C@H]1O)C(C)(C)O)[C@H]1CC[C@@]2(C)[C@@H]3CC=C4[C@@H](CC[C@H](O[C@@H]5O[C@H](CO[C@@H]6O[C@H](CO)[C@@H](O)[C@H](O)[C@H]6O)[C@@H](O)[C@H](O)[C@H]5O)C4(C)C)[C@]3(C)[C@H](O)C[C@]12C

The same reaction in each source database:
- Rhea 81943: mogroside V + UDP-alpha-D-glucose = mogroside VI + UDP + H(+)
